Reaction: 3,4-dimethoxybenzaldehyde + H2O2 = (3,4-dimethoxyphenyl)methanol + O2
Mass and charge balanced.
Compounds:
- 3,4-dimethoxybenzaldehyde (MNXM2607; chebi:17098), C9H10O3, charge 0, SMILES COC1=C(OC)C=C(C=O)C=C1
- H2O2 (MNXM732620; chebi:16240), H2O2, charge 0, SMILES [H]OO[H]
- (3,4-dimethoxyphenyl)methanol (MNXM730489; chebi:62150), C9H12O3, charge 0, SMILES COC1=C(OC)C=C(CO)C=C1
- O2 (MNXM735438; chebi:15379), O2, charge 0, SMILES O=O

The same reaction in each source database:
- SABIO-RK: O2 + Veratryl alcohol = H2O2 + Veratraldehyde

Names: aryl-alcohol oxidase
EC numbers: 1.1.3.7 (aryl-alcohol oxidase)
Source identifiers: SABIO-RK 10276
MetaNetX MNXR129580
